Organism: Aeropyrum pernix (strain ATCC 700893 / DSM 11879 / JCM 9820 / NBRC 100138 / K1)

Member: Probable GTP 3',8-cyclase, gene moaA (APE_0478.1), UniProt Q9YEV3, EC 4.1.99.22
  GTP + AH2 + S-adenosyl-L-methionine = (8S)-3',8-cyclo-7,8-dihydroguanosine 5'-triphosphate + 5'-deoxyadenosine + L-methionine + A + H(+) [RHEA:49576]
  Cofactors: [4Fe-4S] cluster
  Function: Catalyzes the cyclization of GTP to (8S)-3',8-cyclo-7,8-dihydroguanosine 5'-triphosphate.
  Evidence for the pathway: by sequence model
Member: Probable cyclic pyranopterin monophosphate synthase, gene moaC (APE_1350.1), UniProt Q9YCA4, EC 4.6.1.17
  (8S)-3',8-cyclo-7,8-dihydroguanosine 5'-triphosphate = cyclic pyranopterin phosphate + diphosphate [RHEA:49580]
  Evidence for the pathway: by sequence model

Pathway: molybdopterin biosynthesis (cofactor biosynthesis) in Aeropyrum pernix (strain ATCC 700893 / DSM 11879 / JCM 9820 / NBRC 100138 / K1).
